Lipoprotein biosynthesis (diacylglyceryl transfer) in Mycobacterium tuberculosis (strain ATCC 25618 / H37Rv)

Class: Protein modification

Member: Phosphatidylglycerol--prolipoprotein diacylglyceryl transferase, gene lgt (Rv1614), UniProt P9WK93, EC 2.5.1.145
  L-cysteinyl-[prolipoprotein] + a 1,2-diacyl-sn-glycero-3-phospho-(1'-sn-glycerol) = an S-1,2-diacyl-sn-glyceryl-L-cysteinyl-[prolipoprotein] + sn-glycerol 1-phosphate + H(+) [RHEA:56712]
  Location: Cell membrane; Multi-pass membrane protein
  Function: Catalyzes the transfer of the diacylglyceryl group from phosphatidylglycerol to the sulfhydryl group of the N-terminal cysteine of a prolipoprotein, the first step in the formation of mature lipoproteins.
  Evidence for the pathway: by sequence model
